Curated chemical-gene interactions, Comparative Toxicogenomics Database
Organism: Mus musculus

The compound results in decreased degradation of protein:
- Nfkbia (PMID 23261679)

Interactions in context:
- the compound inhibits the reaction [Lipopolysaccharides results in increased activity of IKBKB protein] (PMID 23261679)
- the compound inhibits the reaction [Lipopolysaccharides results in increased expression of IL1B mRNA] (PMID 23261679)
- the compound inhibits the reaction [Lipopolysaccharides results in increased expression of IL1B protein] (PMID 23261679)
- the compound inhibits the reaction [Dextran Sulfate results in increased activity of MPO protein] (PMID 23261679)
- the compound inhibits the reaction [Dextran Sulfate affects the localization of NFKB1 protein] (PMID 23261679)
- the compound inhibits the reaction [Lipopolysaccharides affects the localization of NFKB1 protein] (PMID 23261679)
- the compound inhibits the reaction [Dextran Sulfate results in increased phosphorylation of NFKBIA protein] (PMID 23261679)
- the compound inhibits the reaction [Lipopolysaccharides results in increased phosphorylation of NFKBIA protein] (PMID 23261679)
- the compound inhibits the reaction [Dextran Sulfate results in increased expression of NOS2 protein] (PMID 23261679)
- the compound inhibits the reaction [Lipopolysaccharides results in increased expression of NOS2 mRNA] (PMID 23261679)
- the compound inhibits the reaction [Lipopolysaccharides results in increased expression of NOS2 protein] (PMID 23261679)
- the compound inhibits the reaction [Dextran Sulfate results in increased expression of PTGS2 protein] (PMID 23261679)
- the compound inhibits the reaction [Lipopolysaccharides results in increased expression of PTGS2 mRNA] (PMID 23261679)
- the compound inhibits the reaction [Lipopolysaccharides results in increased expression of PTGS2 protein] (PMID 23261679)
- the compound inhibits the reaction [Dextran Sulfate affects the localization of RELA protein] (PMID 23261679)
- the compound inhibits the reaction [Lipopolysaccharides affects the localization of RELA protein] (PMID 23261679)
- the compound inhibits the reaction [Lipopolysaccharides results in increased expression of TNF mRNA] (PMID 23261679)
- the compound inhibits the reaction [Lipopolysaccharides results in increased expression of TNF protein] (PMID 23261679)

Compound: monotropein (MeSH C507582)
